MNXR121586: N-acetyllactosaminide alpha-2,3-sialyltransferase

Reaction: CMP + a neolactoside VIII(3)-alpha-NeuNAc-nLc8Cer(d18:1(4E)) = CMP-N-acetyl-beta-neuraminate + a neolactoside nLc8Cer(d18:1(4E))
Not balanced or not checked.
Compounds:
- CMP (MNXM1103302; chebi:60377), C9H12N3O8P, charge -2, SMILES NC1=NC(=O)N([C@@H]2O[C@H](COP(=O)([O-])[O-])[C@@H](O)[C@H]2O)C=C1
- a neolactoside VIII(3)-alpha-NeuNAc-nLc8Cer(d18:1(4E)) (MNXM166827; chebi:144470), C84H141N5O51*, charge -1, SMILES [*]C(=O)N[C@@H](CO[C@@H]1O[C@H](CO)[C@@H](O[C@@H]2O[C@H](CO)[C@H](O)[C@H](O[C@@H]3O[C@H](CO)[C@@H](O[C@@H]4O[C@H](CO)[C@H](O)[C@H](O[C@@H]5O[C@H](CO)[C@@H](O[C@@H]6O[C@H](CO)[C@H](O)[C@H](O[C@@H]7O[C@H](CO)[C@@H](O[C@@H]8O[C@H](CO)[C@H](O)[C@H](O[C@]9(C(=O)[O-])C[C@H](O)[C@@H](NC(C)=O)[C@H]([C@H](O)[C@H](O)CO)O9)[C@H]8O)[C@H](O)[C@H]7NC(C)=O)[C@H]6O)[C@H](O)[C@H]5NC(C)=O)[C@H]4O)[C@H](O)[C@H]3NC(C)=O)[C@H]2O)[C@H](O)[C@H]1O)[C@H](O)/C=C/CCCCCCCCCCCCC
- CMP-N-acetyl-beta-neuraminate (MNXM1103953; chebi:57812), C20H29N4O16P, charge -2, SMILES CC(=O)N[C@H]1[C@H]([C@H](O)[C@H](O)CO)O[C@](OP(=O)([O-])OC[C@H]2O[C@@H](N3C=CC(N)=NC3=O)[C@H](O)[C@@H]2O)(C(=O)[O-])C[C@@H]1O
- a neolactoside nLc8Cer(d18:1(4E)) (MNXM730989; chebi:63085), C73H125N4O43*, charge 0, SMILES [*]C(=O)N[C@@H](CO[C@@H]1O[C@H](CO)[C@@H](O[C@@H]2O[C@H](CO)[C@H](O)[C@H](O[C@@H]3O[C@H](CO)[C@@H](O[C@@H]4O[C@H](CO)[C@H](O)[C@H](O[C@@H]5O[C@H](CO)[C@@H](O[C@@H]6O[C@H](CO)[C@H](O)[C@H](O[C@@H]7O[C@H](CO)[C@@H](O[C@@H]8O[C@H](CO)[C@H](O)[C@H](O)[C@H]8O)[C@H](O)[C@H]7NC(C)=O)[C@H]6O)[C@H](O)[C@H]5NC(C)=O)[C@H]4O)[C@H](O)[C@H]3NC(C)=O)[C@H]2O)[C@H](O)[C@H]1O)[C@H](O)/C=C/CCCCCCCCCCCCC
EC numbers: 2.4.3.6 (N-acetyllactosaminide alpha-2,3-sialyltransferase)

The same reaction in each source database:
- MetaCyc RXN-18311: CMP-N-acetyl-beta-neuraminate + a neolactooctaosylceramide => a sialyl-(2,3)-neolactoheptaosylceramide + CMP + H+
- ModelSEED rxn47692: CMP-N-acetylneuraminate + Neolactooctaosylceramides = CMP + H+ + Neu-23-neolactoheptaosylceramides
